One subsystem of iACB23LX: Novel high-quality model of A. baumannii ATCC 17978 (BioModels MODEL2309120001), a genome-scale metabolic model of Acinetobacter baumannii ATCC 17978: 2 reactions and 4 genes.

reaction | equation | compartment | EC | gene rule | PMID
Inositol 2-dehydrogenase | Myo-Inositol + NAD+ -> 2-Inosose + H+ + NADH | cytosol | 1.1.1.18 | YP_001083150.1 | -
Phosphoglucomutase | D-Glucose 1-phosphate <-> D-Glucose 6-phosphate | cytosol | 5.4.2.2, 5.4.2.5, 5.4.2.8 | YP_001083163.1 or YP_001083921.1 or YP_001084687.1 | -

Genes: YP_001083150.1, YP_001083163.1, YP_001083921.1, YP_001084687.1

Subsystem: Streptomycin biosynthesis